Pathway figure: ERK5 signalling to KLF2 confers dynamic regulation of rejuvenation/2-cell stage genes
Paper: An ERK5–KLF2 signalling module regulates early embryonic gene expression and telomere rejuvenation in stem cells. Helen A. Brown, et al. Biochem J. 2021 Dec 10;478(23):4119-4136. PMC8718266, F6
Candidate Homo sapiens genes, from OCR of the figure and alias matching: MAPK7, KLF2, KIF2A, ZSCAN4

Caption: The ERK5 pathway is subject to complex regulation that we propose plays a critical role in establishing the regulatory dynamics of ZSCAN4 expression. ERK5 activation drives Klf2 transcription, which drives ZSCAN4/2C gene expression. However, ERK5 also directly phosphorylates KLF2, which negatively regulates KLF2 function by promoting ubiquitylation and degradation. Thus, ERK5 both promotes KLF2 transcriptional induction and negatively regulates KLF2 via direct phosphorylation, generating a dynamic system of amplification followed by negative feedback that accounts for oscillatory ZSCAN4 expression observed in mESCs.
